IBD genes and pathways controlling mucosal immunity
Pathway Paradigms Revealed from the Genetics of Inflammatory Bowel Disease. Daniel B. Graham, et al. Nature. ;578(7796):527-539. PMC7871366, Figure 2

IBD risk genes regulate a complex network of interconnected functional pathways. IBD genes (red text) have been implicated in key biological functions (grey circles) that are controlled by interconnected molecular pathways (coloured rectangles). Lines connecting nodes reflect overlapping molecular regulation by common genes. Several IBD risk genes regulate several distinct biological functions depending on their cell type-specific activities.

Automatic matches of the figure's words to Homo sapiens gene names (unchecked): PTGER4, MST1, NKX2-3, NR5A2, SLC22A23, GCKR, HGFAC, RSPO3, HNF4A, AHR, NOX1, RNF186, FUT2, NXPE1, RFT1, SLC39A8, ERGIC1, ATG16L1, LRRK2, GPR65, GSDMB, MEFV, LACC1, CD40, IKZF1, PRDM1, NOS2, NCF4, SKAP2, BACH2, ADCY7, SMAD3, IL10, PRKCB, TNFAIP3, TAB2, SLC39A11, IL2RA, JAZF1, NRIP1, JAK2, KEAP1, RASGRP1, PTPN22, RIPK2, TK2, IFIH1, NOD2, IL23R, CARD9, IL6ST, TRAF3IP2, TMEM258, STAT4, RORC, ITGA4, IFNG, CD28, TNFSF15, IL12B, SH2B3, ITGAV, ERAP2
